SBML model, repository sybila/bn-ck-analysis: Body Segmentation in Drosophila 2013

Publication: PMID 23520449

Drosophila melanogaster, body segmentation

Compartments: extracellular; cytosol

Species
- hh_external [extracellular]: symbol S_10; fixed. This is an external activator of the Body Segmentation in Drosophila 2013 paper
- SLP [extracellular]: symbol S_13; fixed
- WG_external [extracellular]: symbol S_14; fixed. WG_external is an external activator in the Body segmentation in drosophila 2013 model
- ci [cytosol]: symbol S_1; initial 0; levels 0-1. Repressor protein gene CI Gene Name: cI Gene ID: 1261955
- EN_protein [cytosol]: symbol S_2; initial 0; levels 0-1
- HH_protein [cytosol]: symbol S_3; initial 0; levels 0-1. Hedgehog Transcription factor for drosophila segmentation
- PH [cytosol]: symbol S_4; initial 0; levels 0-1. Represents pH Phagocytosis (mouse) in coninfection for more info: http://www.ncbi.nlm.nih.gov/mesh/68010587 PH protein in the Drosophila segmentation model (2013)
- ptc [cytosol]: symbol S_5; initial 0; levels 0-1. Patched (ptc) membrane protein UniProt ID: P18502 Gene Name: ptc Gene ID: 35851
- hh [cytosol]: symbol S_6; initial 0; levels 0-1. Hedgehog (HH) segment polarity gene UniProt ID: Q02936 Gene Name: hh Gene ID: 42737
- en [cytosol]: symbol S_7; initial 0; levels 0-1. transcription factor Engrailed in drosophila segmentation
- CIA [cytosol]: symbol S_8; initial 0; levels 0-1. Transcriptional active form of CI in Drosophila Segmentation
- PTC_protein [cytosol]: symbol S_9; initial 0; levels 0-1. Protein for the gene that expresses Transmembrane receptor proteins patched (PTC) in drosophila segmentation for more information: http://www.ncbi.nlm.nih.gov/mesh/67099744
- WG_protein [cytosol]: symbol S_11; initial 0; levels 0-1
- CI_protein [cytosol]: symbol S_12; initial 0; levels 0-1. Cytosolic protein cubitus interruptus For more information: http://www.ncbi.nlm.nih.gov/mesh/?term=cubitus+interruptus
- wg [cytosol]: symbol S_15; initial 0; levels 0-1. Wingless UniProt ID: P09615 Gene Name: wg Gene ID: 34009
- SMO [cytosol]: symbol S_16; initial 0; levels 0-1. Smoothened (SMO) UniProt ID: Q29NW6 Gene Name: smo Gene ID: 33196
- CIR [cytosol]: symbol S_17; initial 0; levels 0-1. Transcriptionally repressive form of CI protein in Drosophila segmentation

Logical rules
- ci [cytosol]: level 1 if not (S_2 = 1); otherwise 0
   inputs: EN_protein [cytosol] (inhibits)
   EN_protein positively regulates Ci [1,2,3].
- EN_protein [cytosol]: level 1 if S_7 = 1; otherwise 0
   inputs: en [cytosol] (activates)
   en positively regulates EN_protein [1,2]
- HH_protein [cytosol]: level 1 if S_6 = 1; otherwise 0
   inputs: hh [cytosol] (activates)
   hh positively regulates HH_protein [1,2]
- PH [cytosol]: level 1 if S_9 = 1 and S_10 = 1; otherwise 0
   inputs: hh_external [extracellular] (activates), PTC_protein [cytosol] (activates)
   PTC_protein in conjunction with hh_external positively regulates PH [1,2]
- ptc [cytosol]: level 1 if S_8 = 1 and not (S_2 = 1 or S_17 = 1); otherwise 0
   inputs: EN_protein [cytosol] (inhibits), CIA [cytosol] (activates), CIR [cytosol] (inhibits)
   CIA and EN_protein and not CIR positively regulate Ptc [1,2]
- hh [cytosol]: level 1 if S_2 = 1 and not (S_17 = 1); otherwise 0
   inputs: EN_protein [cytosol] (activates), CIR [cytosol] (inhibits)
   EN_protein positively regulates Hh, while CIR negatively regulates Hh [1,2]
- en [cytosol]: level 1 if S_14 = 1 and not (S_13 = 1); otherwise 0
   inputs: SLP [extracellular] (inhibits), WG_external [extracellular] (activates)
   WG_external positively regulates En and SLP in conjunction negatively regulates En [1,2]
- CIA [cytosol]: level 1 if S_12 = 1 and not (S_9 = 1) or S_10 = 1 and S_12 = 1; otherwise 0
   inputs: hh_external [extracellular] (activates), PTC_protein [cytosol] (inhibits), CI_protein [cytosol] (activates)
   CI_protein in conjunction with either hh_external or PTC_protein positively regulates CIA [1,2,3,4,5,6].
- PTC_protein [cytosol]: level 1 if S_5 = 1 or S_9 = 1 and not (S_10 = 1); otherwise 0
   inputs: hh_external [extracellular] (inhibits), PTC_protein [cytosol] (activates), ptc [cytosol] (activates)
   ptc activates PTC_protein [1,2]. PTC_protein in conjunction with hh_external positively regulates PTC_protein [1,2].
- WG_protein [cytosol]: level 1 if S_15 = 1; otherwise 0
   inputs: wg [cytosol] (activates)
   wg positively regulates WG_protein [1,2]
- CI_protein [cytosol]: level 1 if S_1 = 1; otherwise 0
   inputs: ci [cytosol] (activates)
   ci positively regulates CI_protein [1,2].
- wg [cytosol]: level 1 if S_15 = 1 and (S_8 = 1 or S_13 = 1) and not (S_17 = 1) or S_8 = 1 and S_13 = 1 and not (S_17 = 1); otherwise 0
   inputs: wg [cytosol] (activates), CIA [cytosol] (activates), SLP [extracellular] (activates), CIR [cytosol] (inhibits)
   CIA in conjunction with SLP and not CIR regulate Wg [1,2]. wg in conjunction with either CIA and SLP and not CIR regulates wg itself [1,2].
- SMO [cytosol]: level 1 if S_10 = 1 or not (S_10 = 1 or S_9 = 1); otherwise 0
   inputs: hh_external [extracellular] (activates), PTC_protein [cytosol] (inhibits)
   PTC_protein positively regulates SMO. hh_external positively regulates SMO. [1,2,3]
- CIR [cytosol]: level 1 if S_12 = 1 and S_9 = 1 and not (S_10 = 1); otherwise 0
   inputs: hh_external [extracellular] (inhibits), PTC_protein [cytosol] (activates), CI_protein [cytosol] (activates)
   CI_protein and PTC_protein and hh_external work in conjunction to positively regulates CIR [1,2].